MNXR116068: MTRMBARK-RXN.c

Reaction: 5,6,7,8-tetrahydrosarcinapterin (MNXM1462) + methyl-coenzyme M (MNXM671) = 5-methyltetrahydrosarcinapterin (MNXM38238) + coenzyme M (MNXM399)
Mass and charge balanced.
EC numbers: 2.1.1.-

The same reaction in each source database:
- ModelSEED rxn20216 (MTRMBARK-RXN.c): Methyl CoM + tetrahydrosarcinapterin = CoM + 5-Methyl-H4SPT
- ModelSEED rxn20217 (MTRMBARK-RXN.e): Methyl CoM + tetrahydrosarcinapterin = CoM + 5-Methyl-H4SPT
